Pathway figure: Rho signaling in the maintenance of amoeboid morphology and invasion/metastasis of sarcoma cells
Paper: Metastasis of aggressive amoeboid sarcoma cells is dependent on Rho/ROCK/MLC signaling. Jan Kosla, et al. Cell Commun Signal. 2013;11:51-51. PMC3735423, F9
Possible Homo sapiens genes, matched automatically to the figure's text: RHOD, MLC1, ROCK2, ROCK1

Caption: Rho signaling in the maintenance of amoeboid morphology and invasion/metastasis of sarcoma cells. The activation of Rho, ROCK and the phosphorylation of MLC are all crucial for the effective invasiveness/metastasis of amoeboid sarcoma cells. In contrast, the rounded morphology of amoeboid sarcoma cells is not dependent on MLC phosphorylation or non-muscle myosin II ATPase activity, suggesting another downstream effectors of Rho/ROCK pathway are involved in the maintenance of rounded morphology of cancer cells.
